Docosahexaenoic Acids
Danio rerio, Comparative Toxicogenomics Database, MeSH D004281

Docosahexaenoic Acids results in increased expression of mRNA:
- cyp20a1 (PMID 26853319)

Effects on cell and tissue processes:
- [Arsenic affects fatty acid metabolic process] which results in increased abundance of Docosahexaenoic Acids, in Intestines (PMID 39603049)
- [Polystyrenes results in increased abundance of Microplastics analog] inhibits the reaction [[Arsenic affects fatty acid metabolic process] which results in increased abundance of Docosahexaenoic Acids], in Intestines (PMID 39603049)
- [bisphenol A affects lipid metabolic process] which affects the abundance of Docosahexaenoic Acids, in Tissues (PMID 36152365)
- [bisphenol AF affects lipid metabolic process] which affects the abundance of Docosahexaenoic Acids, in Tissues (PMID 36152365)
- [bisphenol B affects lipid metabolic process] which affects the abundance of Docosahexaenoic Acids, in Tissues (PMID 36152365)
- [bisphenol F affects lipid metabolic process] which affects the abundance of Docosahexaenoic Acids, in Tissues (PMID 36152365)
- [bisphenol S affects lipid metabolic process] which affects the abundance of Docosahexaenoic Acids, in Tissues (PMID 36152365)
- [[chromic chloride results in increased abundance of Chromium] which affects lipid metabolic process] which results in decreased abundance of Docosahexaenoic Acids, in Embryo, Nonmammalian (PMID 36727205)
- [[Potassium Dichromate results in increased abundance of Chromium] which affects lipid metabolic process] which results in decreased abundance of Docosahexaenoic Acids, in Embryo, Nonmammalian (PMID 36727205)
- 2,4,6-trimethyl-N-((3'-(methylsulfonyl)-4-biphenylyl)methyl)-N-((5-(trifluoromethyl)-2-furanyl)methyl)benzenesulfonamide inhibits the reaction [Docosahexaenoic Acids results in increased positive regulation of sequestering of triglyceride], in Adipose Tissue, White (PMID 26812627)
- [Docosahexaenoic Acids co-treated with GW 3965] results in increased positive regulation of sequestering of triglyceride, in Adipose Tissue, White (PMID 26812627)
- [Docosahexaenoic Acids co-treated with Rosiglitazone] results in increased positive regulation of sequestering of triglyceride, in Adipose Tissue, White (PMID 26812627)
- Docosahexaenoic Acids results in increased positive regulation of sequestering of triglyceride, in Adipose Tissue, White (PMID 26812627)
- T 0070907 inhibits the reaction [Docosahexaenoic Acids results in increased positive regulation of sequestering of triglyceride], in Adipose Tissue, White (PMID 26812627)
- UVI 3003 inhibits the reaction [Docosahexaenoic Acids results in increased positive regulation of sequestering of triglyceride], in Adipose Tissue, White (PMID 26812627)
